methylmercuric chloride (part 1 of 5)
Homo sapiens, Comparative Toxicogenomics Database, MeSH C004925

Methylmercuric chloride results in decreased expression of mRNA:
- A2M-AS1, AAGAB, ABCA1, ABCC4, ABCC6, ABHD10, ABHD13, ABHD6, ABRAXAS1, ACACB, ACADSB, ACOX3, ACRBP, ACSM3, ACTN3, ACTR3, ACTR8, ACTRT3, ADA2, ADAM10, ADAM1A, ADAM22, ADAMTS17, ADAMTS18, ADAMTS2, ADAMTS20, ADAT2, ADCY1, ADCY10P1, ADCYAP1R1, ADGRL3, ADORA1, AFF1, AFTPH, AGA, AGBL2, AGBL3, AGBL5, AGO1, AGO4, AGPAT4, AGPS, AGTPBP1, AIFM3, AJUBA, AK2, AK5, AK9, AKAP12, AKAP7, AKAP9, AKTIP, ALCAM, ALDH5A1, ALDH7A1, ALG10B, ALG9, ALMS1, ALMS1-IT1, ALOX5, AMACR, AMDHD1, AMPH, AMY2B, ANAPC1, ANAPC4, ANGPT1, ANK2, ANK3, ANKEF1, ANKRD12, ANKRD13C, ANKRD26, ANKRD28, ANKRD44, ANKRD50, ANKRD6, ANO5, AOPEP, AOX1, AP1G2, AP4S1, AP5M1, APBA2, APC, APCDD1, APELA, API5, APLP1, APOM, APOOL, ARGLU1, ARHGAP11A, ARHGAP15, ARHGAP18, ARHGAP24, ARHGAP28, ARHGAP32, ARHGEF26, ARHGEF39, ARHGEF4, ARHGEF6, ARHGEF7, ARHGEF9, ARID1B, ARL5B, ARLN, ARMC8, ARMH4, ARPIN, ARSB, ARSD, ARSG, ARV1, ARX, ASB8, ASH1L-AS1, ASH2L, ASIC1, ASTN1, ATAD1, ATG10, ATP13A3, ATP1A1-AS1, ATP1A2, ATP1B2, ATP1B4, ATP2B1, ATP5MC3, ATP5MG, ATP6V0E2, ATP6V1C1, ATP6V1G2, ATP7A, ATP8A1, ATP9A, ATP9B, ATPAF1, ATXN1, ATXN10, ATXN3, AZI2, B3GALNT1, B3GLCT, B4GALT6, BAALC, BACH2, BAG5, BAHCC1, BAIAP2-DT (PMID 28001369)
- BARD1, BBOF1, BBS1, BBS12, BBX, BCAR3, BCDIN3D, BCKDHB, BCL10, BCOR, BDH2, BDP1, BEST4, BICD1, BLCAP, BLOC1S4, BMP2K, BMPR2, BMS1P2, BOC, BPHL, BPNT1, BPTF, BRCA2, BRCC3, BRD10, BRD7, BRI3BP, BRIP1, BRK1, BRWD1, BTRC, C10orf143, C12orf60, C12orf76, C14orf39, C14orf93, HDIP1, C18orf54, C1orf21, C1orf53, C1RL, C22orf39, C2CD2, C2orf15, C2orf68, C3orf38, C3orf70, C5, C5orf24, C6orf118, C6orf89, C7orf25, C8orf34-AS1, C8orf48, C9orf40, CA10, CA13, CA4, CA5B, CACHD1, CACNB2, CADM2, CADPS, CADPS2, CAMK1D, CAMK2N1, CAMSAP1, CAND1, CAPN6, CAPN7, CAPRIN1, CAPS2, CARF, CARHSP1, CARMIL1, CASTOR3P, CBR4, CBX5, CBX6, CC2D2A, CCAR1, CCAR2, CCDC102B, CCDC110, CCDC121, CCDC136, CCDC146, CCDC148, CCDC15, CCDC152, CCDC171, CCDC177, CCDC18, CCDC180, CCDC183, CCDC191, CCDC50, CCDC74A, CCHCR1, CCNC, CCNG2, CCNL1, CCNT2, CCPG1, CCT6B, CCZ1B, CD47, CD52, CD82, CD99L2, CDC37L1, CDCA7L, CDH10, CDH2, CDH8, CDH9, CDK12, XTBD1, CDRT4, CDS2, CELF2, CELF5, CELSR1, CELSR2, CEMIP2, CENPU, CEP128, CEP162, CEP19, CEP350, CEP57L1, CEP68, CEP78, CEP83, CEPT1, CES2, CFAP20DC, CFAP210, CFAP300, CFAP69, CFAP70, CFAP91, CFHR4, CFL2, CHD2, CHD9, CHI3L1, CHIC1, CHL1 (PMID 28001369)
- CHN2, CHRDL1, CHRM3, CHST2, CHURC1, CIRBP, CITED1, CKAP2, CKMT2-AS1, CLASP2, CLCN4, CLDN1, CLEC18A, CLGN, CLIP4, CLK4, CLMN, CLOCK, CMTM5, CNFN, CNOT4, CNOT6L, CNOT7, CNRIP1, CNTLN, CNTN2, CNTNAP3, CNTNAP3P2, COA5, COCH, COL14A1, COL22A1, COL5A2, COL9A2, COMMD2, COMMD4, COPS2, COPS6, COPS8, COX19, COX5A, COX7B, CPAMD8, CPEB4, CPLANE1, CPNE3, CPVL, CRABP1, CRBN, CREB1, CREB3L4, CREBL2, CREBRF, CREBZF, CRELD1, CRIP1, CRNKL1, CROT, CRYBA1, CRYBA4, CRYZL1, CSNK1A1, CSTF2T, CTDSP1, CTDSPL2, CTNNA2, CTNND2, CTPS2, CTSO, CTTNBP2NL, CUL2, CUL3, CUL4B, CUTALP, CUX2, CUZD1, CXXC4, CYB5B, CYB5D2, CYFIP2, CYLD, CYP27C1, CYP39A1, CYREN, CYRIB, DAAM1, DACH1, DARS1, DAZAP2, DAZL, DCAF10, DCAF5, DCDC1, DCLK1, DCLK2, DCTN3, DCUN1D4, DCUN1D5, DCX, DDIT4L, DDX19B, DDX25, DDX5, DDX6, DDX60, DENND1A, DENND4A, DEPDC4, DEPTOR, DET1, DGAT2, DHFR, DHRS1, DHRS11, DHRS12, DHRSX, DHX57, DICER1-AS1, DIPK1A, DIPK1C, DIS3, DIS3L2, DKK1, DLC1, DLD, DLEU2, DLL1, DMAC1, DMAC2L, DMAP1, DMRT3, DNAAF10, DNAAF4, DNAJB4, DNAJB9, DNAJC15, DNAJC18, DNAJC19, DNAJC24, DNAJC28, DNAJC3-DT, DNAJC4, DOCK4, DOCK7, DOCK8, DOK5, DOP1A, DPCD, DPH5, DPH6 (PMID 28001369)
- DPM3, DPP10, DPP6, DPP7, DPY19L2, DPY19L2P2, DPYSL3, DRC9, DRD4, DSEL, DST, DSTN, DSTYK, DTX1, DUT, DYNC1I2, DYNC2H1, DYNLT2, DYRK2, DZANK1, DZIP3, E2F2, E2F8, EAF2, ECPAS, EDNRA, EEF1A1, EFCAB10, EFEMP2, EFHB, EFHC1, EFHC2, EFHD1, EFR3A, EGFL7, EGLN3, EHBP1, EHHADH, EID2B, EIF2AK1, EIF2D, EIF3B, EIF3F, EIF3H, EIF3M, EIF4E3, EIF5A2, ELAC1, ELK4, ELL2, ELOVL2, ELOVL7, ELP1, ELP2, ELP4, EMID1, EMP2, EMSY, EMX2OS, ENGASE, ENOSF1, ENOX2, ENPEP, ENPP1, ENPP2, ENPP5, ENTPD5, ENY2, EOLA2-DT, EPB41L3, EPB41L4A, EPB41L4A-AS1, EPHA3, EPHA4, EPHA7, EPHB1, EPHB2, EPHB4, EPHX2, EPM2AIP1, EPPK1, ERAP1, ERBB4, ERCC4, ERCC6L2, ERCC6L2-AS1, ERCC8, ERMN, ERP44, ERV9-1, ESD, ESRG, ESRRG, ETAA1, ETFRF1, ETNK1, EVL, EXD3, EXOC4, EXOC5, EXOC6, EXOC7, EXOC8, EXOSC2, EXOSC6, EYA2, EYA4, F2RL2, F8, FAF1, FAM107A, FAM111B, FAM114A2, FAM120B, FAM124A, FAM133A, FAM149A, FAM149B1, FAM174B, FAM184A, FAM193B, FAM199X, ZBED11, ZBED8, FAM218A, FAM227B, FAM228B, FAM229B, FAM234B, SACK1B, FANCB, FANCG, FANCM, FANK1, FAR1, FARP1, FARSB, FASTKD2, FAT3, FAT4, FBN1, FBN3, FBXL14, FBXL20, FBXO15, FBXO16, FBXO28, FBXO3, FBXO4, FBXO7 (PMID 28001369)
- FBXO9, FEM1B, FER, FERRY3, FEZ1, FEZF2, FGF12, FGF13-AS1, FGF14-AS2, FGF9, FGFR2, FGGY, FH, FHOD3, FIGN, FIGNL1, FILIP1, FKTN, FLRT2, FLRT3, FMN1, FN3KRP, FNDC5, FOCAD, FOLR1, FOXD3, FOXK1, FPGT, FRA10AC1, FREM3, FRMD3, FRMD5, FRS2, FSBP, FSD1L, FSIP1, FUT8, FUT8-AS1, FUT9, FXR1, FXYD6, FYCO1, FZD1, FZD10, FZD2, FZD3, FZD6, GAB1, GADD45G, GALC, GALNS, GALNT10, GALNT12, GALNT14, GALT, GAMT, GAREM1, GAS2, GAS7, GATA4, GATAD2B, GATD3, GDAP2, GDPD1, GEMIN8, GEN1, GFM2, GFRA1, GGACT, GGH, GGPS1, GHR, GIN1, GINS2, GJC1, GK, GLCE, GLI3, GLIS3, GLRB, GLT1D1, GLT8D2, GLUD2, GMPR2, GMPS, GNG10, GNG7, GNG8, GOLGA1, GOLGA4, GOPC, GPATCH2, GPATCH2L, GPBP1, GPBP1L1, GPC3, GPLD1, GPM6A, GPR137C, GPR160, GPR176, GPR180, GPR85, GPX2, GREB1, GRHL1, GRIA1, GRIA3, GRIK3, GRM3, GRP, GSAP, GSDME, GSK3B, GSPT1, GSTA4, GSTM2, GSTZ1, GTF2H5, GTF3C3, GUCY1B1, GULP1, GXYLT1, H1-0, H2AZ2, H4C11, HABP4, HACD4, HAUS4, HBS1L, HCFC2, HCG11, HCG18, HCP5, HDAC4, HDAC9, HDLBP, HEATR3, HECTD1, HECW2, HELLS, HELQ, HEMK2, HEPH, HEY2, HEYL, HFM1, HGSNAT, HIGD1A, HIRIP3 (PMID 28001369)
- HIVEP2, HLA-DOA, HLA-DPA1, HLA-DQB1, HMCN1, HMGCLL1, HNRNPA1, HNRNPC, HNRNPD, HNRNPDL, HNRNPU, HOMEZ, HOOK3, HPS6, HS2ST1, HS3ST3B1, HSBP1, HSD17B1, HSD17B8, HSF2, HSPA13, HTR7P1, HYCC2, ID2, IDH1-AS1, IDNK, IFI6, IFNAR1, IFT140, IFT172, IFT25, IFT27, IFT57, IFT70A, IFT70B, IFT81, IFT88, IGDCC3, IGDCC4, IGFBP5, IGFBP7, IGLON5, IGSF1, IGSF11, IGSF21, IGSF5, IKZF5, IL11RA, IL1RAP, IL1RAPL1, IL6ST, IMMP1L, IMMP2L, IMPACT, IMPDH2, ING3, INPP5B, INSM1, INTS6, INTS6-AS1, INTS7, INTS9, IPO5, IPO5P1, IPO9, KLHL27, IQCE, IQCH, IQCH-AS1, IQCK, IREB2, IST1, ITCH, ITFG1, ITGA4, JADE1, JAG1, JAKMIP2, JAKMIP2-AS1, JAM2, JAZF1, JHY, JMJD4, JPH3, JRKL, ANOS1, KANSL1L, KAT14, KAT2B, KATNAL2, KBTBD4, KBTBD6, KBTBD7, KCNA1, KCNB1, KCND2, KCNE3, KCNH2, KCNJ13, KCNK10, KCNN3, KCTD6, KCTD7, KCTD9, KDM4B, KDM4D, KDM5A, KDM5C, KIAA0232, KIAA1143, KICS2, KIF16B, KIF25-AS1, KIF26A, KIF5A, KIFAP3, KIRREL2, KIT, KIZ, KLF3, KLHDC8A, KLHDC8B, KLHDC9, KLHL24, KLHL5, KLHL9, KLK10, KLK8, KMT5B, KPNA5, KPTN, KRCC1, KRIT1, KRR1, KRT23, L3MBTL1, LAMA4, LAMB2, LAMP5, LAMTOR3, LANCL2, LARGE2, LARS1, LCOR, LCORL, LCTL, LDB2, LEF1, LETMD1, LFNG (PMID 28001369)
- LGR5, LIG4, LIM2, LIMK2, LIN7A, LINC00339, LINC00342, LINC00467, LINC00491, LINC00515, LINC00526, LINC00648, LINC00663, LINC00674, LINC00965, LINC01000, LINC01003, LINC01234, LINC01896, LIX1, LLGL1, LMAN1, LMLN, LMO1, LMO4, LMX1A, LNPEP, LNPK, LONRF3, LOXL1-AS1, LPAR4, LPL, PLPPR1, LPXN, LRATD1, LRBA, LRCH2, LRCH3, LRFN3, LRP12, LRP2, LRP6, LRRC14, LRRC34, LRRC3B, LRRC49, LRRC70, LRRC8B, LRRC8C, LRRCC1, LRRIQ3, LRRTM4, LSAMP, LSM3, LSM5, LSM8, LUC7L3, LXN, LYPLAL1, LYRM7, LYRM9, LYSMD3, LZTFL1, MAB21L2, MACC1, MACO1, MACROD2, MAFB, MAGI2, MAGOHB, MAK, MALAT1, MAML2, MAML3, MAN1A2, MANEA, MANSC1, MAOB, MAP2K5, MAP3K13, MAP4K1, MAP6, MAP9, MAPDA, MAPK10, MAPKAPK3, MARCHF1, MARCHF2, MARCHF8, MARK1, MARS2, MATCAP2, MATN2, MBD5, MBLAC2, MBNL2, MBNL3, MCF2L, MCM3AP-AS1, MCM4, MCM6, MCM7, MCM9, MCPH1, MCTP1, MCUB, MDH1B, SAXO6, MDM4, MDP1, ME3, MEAF6, MECOM, MED13, MED13L, MED15P9, MED23, MED24, MED9, MEF2A, MEF2C, MEGF10, MEIS1, MEIS2, MELTF, MELTF-AS1, METTL25, METTL4, MFNG, MFSD1, MGAT4A, MIAT, MIB1, MID1, MID2, MIER3, MIF4GD, MIGA1, MINDY2, MINK1, MIOS, MIPEP, MIPEPP3, MIR124-2HG, MIR17HG, MIR210HG, MIR570HG, MIR600HG, MKS1, MLLT3 (PMID 28001369)
- MLYCD, MMAA, MMAB, MMP16, MNS1, MOB3B, MOCS2, MOK, MORN2, MOSMO, MPC2, MPHOSPH8, MPI, MPND, MPV17, MPZL2, MRAP2, MRC2, MRE11, MROH1, MRPL1, MRPL19, MRPL2, MRPL30, MRPL40, MRPL57, MRPS14, MRPS18C, MSANTD4, MSI2, MSL1, MSRB2, MST1L, MTA3, MTBP, MTERF2, MTF1, MTF2, MTHFD2L, MTM1, MTMR6, MTNAP1, MTR, MTRES1, MTSS1, MTURN, MTUS1, MUC20, MYCL, MYEF2, MYF6, MYL5, MYLK, MYNN, MYO3B, MYO5B, MYOZ1, N4BP1, N4BP2L2, NAA30, NADK2, NALF1, NAP1L1, NAP1L3, NAP1L5, NAPEPLD, NASP, NAT14, NAV1, NAV3, NBEA, NCAM1, NCAN, NCK1, NCOA3, NCOA7, MT-ND6, NDFIP2, NDRG3, NDST2, NDUFB1, NDUFB4, NDUFS1, NEAT1, NEBL, NECTIN3-AS1, NEDD4, NEK1, NEK9, NEXMIF, NFE2, NFU1, NFYA, NFYB, NGEF, NHS, NICN1, NIFK-AS1, NIN, NIT1, NKAIN4, NKTR, NLK, NME5, NMNAT1, NMRAL1, NNT-AS1, NOL4L, NOS2, NOVA2, NPAT, NPEPL1, NPHP1, NPHP4, NPL, NPY1R, NR1H3, NR2C1, NR2E1, NR2F1, NR2F1-AS1, NR2F2, NRBP2, NRCAM, NRDC, NRDE2, NREP, NRG1, NRG2, NRG3, NRIP3, NRSN1, NRXN1, NRXN3, NSG1, NSMCE4A, NSUN6, NT5DC1, NTF4, NTNG2, NTRK3, NUBPL, NUDT12, NUDT6, NUFIP2, NUP210, NUP43, NXPE3, NXPH3, NXT2 (PMID 28001369)
- NYNRIN, OARD1, OBSL1, ODAD2, OGFOD1, OGT, OLA1, OMA1, OPRK1, OSBPL6, OSCP1, OSER1-DT, OSTM1, OTUD1, OTX2, OTX2-AS1, OVOL2, OXR1, P2RX5, PAAF1, PABIR3, PABPC4L, PABPC5, PACS2, PACSIN3, PAFAH1B1, PAFAH2, PAGR1, PAIP1, PAK1, PAK5, PAMR1, PAN2, PANK2, PAOX, PAPLN, PAQR6, PAQR9, PARP11, PARP8, PATZ1, PAX3, PAXIP1-DT, PBLD, PBRM1, PBX1, PBX3, PCBP2, PCDH18, PCDH7, PCDH8, PCDHAC2, PCDHB14, PCDHB4, PCDHB5, PCLAF, PCM1, PCNX1, PCSK5, PCSK9, PDCD4, PDCD6IP, PDE1C, PDE2A, PDE3B, PDE5A, PDE6B, PDE7A, PDGFD, PDGFRL, PDHA1, PDIK1L, PDLIM5, PDS5B, PDSS2, PDZD2, PER2, PER3, PEX11A, PFAS, PGAP3, PGGT1B, PGLS, PGM5, PGM5-AS1, PHF20L1, PHKA1, PHKB, PHOSPHO2, PHTF2, PHYHD1, PHYKPL, PIAS1, PIERCE2, PIGK, PIGV, PIK3C2B, PIK3C3, PIK3CA, PIN4, PINK1, PIP5K1B, PIPOX, PITPNM3, PKNOX2, PLAAT1, PLAG1, PLAGL2, PLCB1, PLCB4, PLCH1, PLCL2, PLCXD2, PLD5, PLEKHG1, PLEKHG4B, PLEKHH1, PLEKHH2, PLPP3, PLPP4, PLPPR4, PLXNA4, PLXNC1, PMS2P5, PMVK, PNCK, PNISR, PNN, PNPLA4, POFUT4, POGLUT1, POLI, POLR1C, POLR3B, POU3F2, POU4F1, POU5F1P3, POU6F2-AS2, PPA2, PPCDC, PPFIBP1, PPID, PPIL2, PPIP5K1, PPM1A, PPM1L, PPOX, PPP1CB, PPP1R1A, PPP1R1C (PMID 28001369)
- PPP1R9A, PPP2CA, PPP2R5C, PPP3CA, PPP4R2, PPP5D1P, PPP6R3, PRDM11, PRDM16, PRDM5, PREX2, PRIM1, PRIMA1, PRKCB, PRKD1, PRKG1, PRMT6, PRMT8, PROK2, PRORSD1P, PRPF40A, PRRG1, PRRT3, PRRX1, PRSS35, PRTFDC1, PRTG, PRUNE2, PSMA3-AS1, PSMD6-AS2, PTBP2, PTGDR, PTGR3, PTGS1, PTPMT1, PTPN13, PTPN4, PTPRG-AS1, PTPRK, PTPRO, PTX3, PUDP, PURPL, PVALB, PWAR5, PWAR6, PWWP3A, PXK, PXMP2, PXMP4, PXYLP1, PYCR3, PYM1, RAB11B-AS1, RAB12, RAB21, RAB22A, RAB23, RAB25, RAB27A, RAB27B, RAB2A, RAB30, RAB39B, RAB3C, RAB40B, RAB8B, RABGAP1L, RABIF, RABL3, RAD23B, RAD50, RAD51B, RADX, RALGPS1, RANBP2, RANBP6, RAP1A, RAP1GDS1, RAPGEF2, RARRES1, RASAL2, RASSF10, RASSF4, RAVER2, RAX, RB1-DT, RBAK, RBBP6, RBFOX3, RBKS, RBL1, RBM18, RBM26, RBM26-AS1, RBM27, RBM33, RBM39, RBM4, RBM41, RBM43, RBM45, RBM48, RBM8A, RC3H2, RD3, RDM1, REC8, REEP6, REPS2, RET, RETREG1, REV1, RFX3, RFX4, RFXANK, RFXAP, RGMA, RGN, RHCE, RHNO1, RIC1, RIC8B, RIMBP2, RIMKLB, RIN2, RING1, RIOK2, RIOX2, RIT1, RLN2, RMDN1, RMP64, RMST, RNASEH2B, RND2, RNF130, RNF14, RNF170, RNF180, RNF19A, RNF217, RNF32, RNF32-DT, RO60, ROBO2, ROBO3, ROGDI, ROR1, RORA (PMID 28001369)
- RPA1, RPAIN, RPGRIP1L, RPL13, RPL15, RPL32P3, RPL35A, RPP30, RPRD1A, RPS15A, RPS23, RPS6KA6, RRAGB, RRP36, RSF1, RSPH9, RSPO2, RSPO3, RTN1, RUFY2, RUFY3, RUNDC3B, RWDD1, RWDD2A, RXYLT1, RYR3, SALL3, SALL4, SAR1B, SATB1, SBNO1, SCAF11, SCAF4, SCAMP1, SCAMP1-AS1, SCAPER, SCARA3, SCFD2, SCLT1, SCML1, SCN7A, SCRN2, SCRN3, SCUBE2, SCUBE3, SCYL2, SDCBP2-AS1, SDCCAG8, SDF4, SDK2, SEC16B, SEC22A, SEC22B, SEC24B-AS1, SEC31B, SELENBP1, SELENOH, SELENON, SELENOT, SEMA3A, SEMA5A, SEMA6D, SENP2, SENP6, SENP7, SENP8, SEPSECS, SEPTIN4, SEPTIN6, SEPTIN8, SERBP1, SERPINF1, SESN3, SESTD1, SETBP1, SFI1, SFMBT1, SFR1, SFRP1, SFRP2, SGCB, SGMS2, SGSM2, SH3GL2, SHC4, SHISA2, SHLD1, SIAE, SIGIRR, SIRT5, SKIC3, SKP2, SLAIN2, SLC10A7, SLC11A2, SLC12A6, SLC16A2, SLC25A21-AS1, SLC25A23, SLC25A36, SLC25A44, SLC25A46, SLC2A12, SLC30A4, SLC30A9, SLC35B3, SLC35D1, SLC35G1, SLC37A4, SLC45A3, SLC5A12, SLC61A1, SLC67A2, SLC6A8, SLCO1A2, SLCO4C1, SLFN5, SLITRK4, SLITRK5, SLITRK6, SMAD2, SMAD3, SMAD9, SMARCE1, SMCR8, PPP4R3B, SMG1P5, SMG7, TZMP1, SMIM8, SMOC1, SMURF2, SMYD3, SNAP29, SNAP91, SNAPC3, SNAPIN, SNCAIP, SNHG20, SNRPB2, SNRPE, SNX1, SNX13, SNX2, SNX25, SOAT1, SOBP, SOCS2, SOCS4, SORCS2 (PMID 28001369)
- SOS1, SOX1, SOX10, SOX2, SOX2-OT, SOX5, SP1, SP3, SP5, SP8, SPA17, SPACA6, SPACA9, SPAG17, SPAG6, SPAG9, SPATA17, SPATA6, SPATA7, SPC24, SPDL1, SPEF2, SPIN3, SPINK2, SPON1, SPOPL, SPRYD7, SPTY2D1, SRCIN1, SRD5A3, SRGAP2, SRGAP3, SRI, SRR, SRSF1, SRSF3, SRSF4, SRSF7, SSBP1, SSBP2, SSBP4, SSX2IP, ST6GAL2, ST7-AS1, ST8SIA2, STAM2, STAT1, STC1, STIM2, STK16, STK17B, STK32A, STK33, STK36, STN1, STOML1, STON1, STOX1, STRA6, STRADB, STRBP, STRN, STT3B, STX17, STXBP4, STXBP5, STYX, SUB1, SUGP2, SUMF1, SUPT20H, SUSD1, SUSD5, SV2C, SYBU, SYCE2, SYNDIG1, SYNE2, SYNJ1, SYNJ2BP, SYNPR, SYNPR-AS1, SYT11, SYT17, SYT9, SYTL4, TAC3, TADA2A, TAF15, TAF1D, TAL2, TAOK1, TAPT1-AS1, TARDBP, TASOR2, TBC1D1, TBC1D12, TBC1D32, TBC1D8, TBCD, TBCEL, TBCK, TBL1XR1, FYRD1, TBX3, TCAIM, TCEA2, TCERG1, TCF12, TCF19, TCF25, TCF4, TCFL5, TCIM, TCTN1, TDP1, TDRKH, TECPR2, TEF, TEKT2, TENM2, TENM4, TENT5A, TET2, TEX15, TFAM, TFAP2A, TFDP2, TFIP11, TGFBR2, TGFBR3, THADA, THAP2, THAP6, THAP9, THEM4, THNSL1, THOC2, THOC7, TIA1, TIGD1, TIGD2, TIGD4, TIGD7, TKFC, TLCD4, TLE1, TM9SF3, TMC5, TMC7 (PMID 28001369)
- TMCC3, TMED4, TMEM100, TMEM106C, TMEM107, TMEM108, TMEM116, TMEM129, TMEM132B, TMEM132C, TMEM132D, TMEM132E, TMEM139, TMEM150A, TMEM161B, TMEM168, TMEM169, TMEM17, TMEM178A, TMEM18, TMEM182, FAABTP, TMEM218, TMEM254, TMEM263, TMEM267, TMEM33, TMEM35A, TMEM38B, TMEM44-AS1, TMEM64, TMEM67, TMEM68, TMEM70, TMEM74, TMEM80, TMEM8B, TMF1, TMLHE, TMOD2, TMPO-AS1, TMTC1, TMTC2, TMTC3, TMTC4, TNFRSF11B, TNFRSF19, TNNI3K, TNPO1, TNRC6C, TOP2B, TOX3, TP53INP1, TPBG, TPD52, TPK1, TPR, TRA2B, TRAF6, TRAM1L1, TRAPPC11, TRAPPC12, TRAPPC6A, TRAPPC6B, TRDMT1, TRERF1, TRIL, TRIM2, TRIM23, TRIM24, TRIM34, TRIP11, TRMT10C, TRMT13, TRMT1L, TRNAU1AP, TRPM3, TSC2, TSEN2, TSHZ2, TSHZ3, TSPAN33, TSPOAP1, TSPOAP1-AS1, TSPYL3, TSPYL5, TTBK2, TTC12, TTC28, TTC29, TTC31, TTC5, TTLL6, TTLL7, TTN, TTN-AS1, TTYH1, TTYH2, TUBD1, TUBGCP3, TUBGCP6, TUSC3, TVP23A, U2SURP, UACA, UBAC2-AS1, UBE2D3, UBE2L3, UBE2N, UBE2QL1, UBE2V2, UBE2W, UBE3D, UBL7-DT, UFM1, UGT3A1, UHMK1, ULK2, UNC5D, UNC80, UNKL, UPK1A, UQCC2, UQCC6, UQCR10, UROD, UROS, USP25, USP38, USP45, USP46, USP47, USP49, USP51, USP7, USP9X, UTP23, VAMP4, VAPA, VAPB, VAT1L, VAV3, VCAM1, VCF2, VIPAS39, VIRMA, VMA21, VPS13A, VPS13C, VPS33A (PMID 28001369)
- VPS36, VPS45, VPS8, VSNL1, VSTM2L, VTI1A, VTI1B, VWDE, VWF, WAC, WASF3, WASHC3, WDCP, WDFY1, WDFY3-AS2, WDHD1, WDR20, WDR33, WDR41, WDR54, WDR5B, WDR76, WDR89, WDTC1, WHR1, WIPF3, WLS, WNT2B, WNT5A, WNT5B, WSCD1, XK, XKR6, XPA, XPNPEP3, XPR1, XRCC5, XRN1, XYLT1, YIPF5, YPEL2, ZBED3-AS1, ZBED5-AS1, ZBTB10, ZBTB16, ZBTB18, ZBTB26, ZBTB3, ZBTB38, ZBTB43, ZBTB44, ZBTB47, ZBTB5, ZBTB6, ZC2HC1C, ZC3H12B, ZC3H12C, ZC3H6, ZCCHC4, ZDBF2, ZDHHC13, ZDHHC2, ZDHHC21, ZEB1, ZEB2, ZFHX4, ZFHX4-AS1, ZFP1, ZFP14, ZFP2, ZFPM2, ZFX, ZFYVE26, ZHX1, ZIC1, ZIC5, ZMAT1, ZMYM2, ZMYM5, ZMYM6, ZNF112, ZNF117, ZBTB35, ZNF140, ZNF141, ZNF146, ZNF148, ZNF180, ZNF19, ZNF207, ZNF214, ZNF215, ZNF224, ZNF225, ZNF226, ZNF234, ZNF236, ZNF239, ZNF25, ZNF252P, ZNF254, ZNF260, ZNF268, ZNF271P, ZNF280D, ZNF286A, ZNF287, ZNF292, ZNF322, ZNF334, ZNF33B, ZNF350, ZNF37BP, ZNF385B, ZNF385D, ZNF394, ZNF395, ZNF396, ZNF397, ZNF398, ZNF407-AS1, ZNF416, ZNF436, ZNF436-AS1, ZNF44, ZNF441, ZNF451, ZNF467, ZNF470, ZNF493, ZNF501, ZNF503-AS2, ZNF512, ZNF512B, ZNF514, ZNF518A, ZNF518B, ZNF519, ZNF521, ZNF529, ZNF546, ZNF551, ZNF555, ZNF564, ZNF573, ZNF589, ZNF594, ZNF599, ZNF606, ZNF607 (PMID 28001369)
- ZNF608, ZNF614, ZNF616, ZNF623, ZNF638, ZNF641, ZNF644, ZNF654, ZNF655, ZNF658B, ZNF677, ZNF678, ZNF681, ZNF682, ZNF695, ZNF704, ZNF706, ZNF709, ZNF711, ZNF717, ZNF718, ZNF738, ZNF747, ZNF75D, ZNF763, ZNF764, ZNF780A, ZNF781, ZNF782, ZNF792, ZNF805, ZNF814, ZNF818P, ZNF837, ZNF879, ZNF880, ZNRF1, ZPLD1, ZRANB1, ZRANB3, ZSCAN16, ZSCAN18, ZSCAN20, ZSCAN26, ZSCAN31, ZSWIM5 (PMID 28001369)
- ABCA5, ACSL4, ACSS3, ACTC1, ADAMTS19, ADCY7, ADGRG6, ADM, AFAP1L2, AFP, AGL, AHCY, AHSA2P, AK4, AKR1D1, AMIGO2, ANKRD37, ANXA11, ANXA3, ANXA4, ANXA6, APOA1, APOA2, APOB, APOBEC3G, APOC1, APOC3, APOE, AQP1, AQP3, AQP4, ARHGAP29, ARHGAP5, ARL6IP5, ARPC1B, ARRDC4, ARSL, ATG5, ATP7B, B3GNT2, B4GALT4, B9D1, BAIAP2L1, BCHE, BCO2, BHLHE40, BMP2, BMP4, BNC1, BNC2, BNIP3, BST2, BTBD8, BTN3A2, C4orf33, CARNMT1, CAST, CAVIN3, CCDC169, CCN4, CD2AP, CD55, CDH1, CDKN1C, CFAP96, CGNL1, CHST9, CLDN10, CMTM8, COBLL1, COL13A1, COL21A1, COLEC12, CPS1, CTBS, CTSZ, CYB5A, CYB5D1, CYB5R2, CYSTM1, DBT, DDIT4, DNAJC10, DNAJC12, DOCK9, DOK4, DPP4, DPPA4, DPY19L4, DRAM2, DRC11, DSG2, DSP, ENPP4, EPCAM, EPOR, EPSTI1, ERMP1, ERVH48-1, ESM1, ESRP1, F11R, F2RL1, FABP1, FABP7, FAM162A, FAM174A, FAM241A, FAM85A, FAR2, FGA, FGB, FGF2, FGG, FKBP10, FKBP11, FMO1, FOXF1, FREM2, FRMD4B, FRZB, FZD8, GALM, GATA3, GATA6, GATM, GCA, GCH1, GCNT1, GLMP, GLS, GPRC5C, GRAMD1C, GSN, GSTK1, GUCA1A, HAND1, HAPLN1, HAS2, HCFC1R1, HIBADH, HK2, HOOK1, HOPX, HOXB-AS3, HSD17B6, IFI16, IFIT1, IGFBP6, INSIG2 (PMID 23179753)
- ITGA6, ITM2A, KCTD14, KDELR3, KDR, KLHL28, KLHL41, KRT19, KRT8, KYNU, LACTB, LACTB2, LCA5, LDHA, LEPR, LGALS3, LIN28A, LINC00261, LMO3, LPGAT1, LTA4H, LYN, MAP7, MCOLN3, MFAP3L, MGARP, MLF1, MPP7, MPPED2, MSMO1, MT1E, MYCBP, MYL7, NAALAD2, NAT1, NCALD, NEUROD1, NFE2L3, NHERF1, NIPSNAP3A, NKAIN3, NME4, NMRK1, NPNT, NPY2R, NUDCD1, NUDT7, NXPH2, OGFRL1, P4HA1, PAIP2B, PALS2, PARD6B, PBX2, PCDH20, PDE11A, PDK1, PDK4, PDLIM1, PDLIM2, PDZRN4, PERP, PEX13, PFKP, PGK1, PGM1, PITX1, PKP2, PLA2G12A, PLBD1, PLP1, PLS1, PLSCR1, PNPLA3, PODXL, POLR1D, PPFIA4, PPP1R3B, PPP2R2B, PPP2R5A, PPP3R1, PRDM1, PRR13, PRSS23, PTER, PTGR2, PTPRZ1, PWWP3B, PYGL, QPRT, RAB38, RASGEF1A, RBM47, RBP4, RBPMS, RCAN3, RCBTB2, REN, RERG, RGS1, RGS13, RGS4, RGS5, RHPN2, RIPOR3, RNASET2, RNF128, RPL31, RPP25, S100A10, S100A11, S100A13, S100A4, S100A6, SAMHD1, SCD, SDC4, SELENOP, SELENOW, SERINC5, SERPINA1, SERPINB1, SERPINB9, SGMS1, SGPP1, SLC16A1, SLC16A3, SLC1A1, SLC25A30, SLC2A1, SLC2A3, SLC35D2, SLC39A14, SLC40A1, SLC44A1, SLC66A3, SLC6A15, SLC7A2, SLC7A7, SLN, SMAD6, SMIM3, SMTNL2, SORL1, SOX6, SPARC, SPINT2, STARD4, STK38L, SULF1 (PMID 23179753)
- SULT2A1, SWAP70, SYTL2, SYTL5, TAF4B, TAF9B, TBC1D30, TBC1D8B, TCF21, TDRD7, TDRP, TET1, TFAP2C, TFPI, TM2D1, TMEM135, TMEM243, TMEM45A, TMEM87B, TMEM88, TNFAIP3, TNNI3, TNNT1, TOM1L1, TPST2, TRIM14, TRIM6, TRIQK, TRPM8, TSPO, TSTD1, TTLL5, TXNIP, UBE2E2, UGGT2, UGT2B28, UGT8, USP53, VAMP8, VEGFA, VWA5A, WDSUB1, WIPF1, WIPI1, ZC3HAV1, ZCCHC7, ZFP42, ZNF204P, ZNF702P (PMID 23179753)
- ACTA2, ACTG2, ADAMTS1, ALDH1A1, ANKRD1, ATF3, BCAN, BUB1, CCL2, CDC20, CEBPB, CENPE, CFI, COL3A1, COL4A1, CRH, CYTOR, DCN, DCT, DHRS3, ECT2, EFNA5, ERICH5, FBN2, GPNMB, HES6, HMMR, HMX1, IER3, LRRC17, LUM, LYPD1, MYL9, NDP, NPPB, NTN1, NUPR1, OTP, PLAC9, PLK2, PMEL, PPP1R14C, PRR11, RBP1, SIX3, SLIT1, SST, STMN4, TAGLN, TPM1, TPM2, TRH, TWIST1 (PMID 34089799)
- ADGRV1, AGBL1, AKT3, ARID2, ATF7IP, BCO1, CCDC91, CDH11, CNTN3, CNTN4, CSRNP3, CXCR4, DENND1B, DLG1, FAM3C, FYB2, GALP, GUSBP1, ICA1L, IGFBP3, KLHL14, MACF1, MAP1LC3C, MAP2K6, MDN1, MKLN1, NF1, OLFM3, PGAP1, PTEN, PTK2, RALGAPA2, REPS1, SMAD4, SNRPN, STIMATE-MUSTN1, USP34, VEGFD, ZBTB20, ZFYVE16 (PMID 26272509)
- ACOT13, ANAPC10, ATP23, C8orf88, CBR1, CFAP263, CFAP95, COG5, DSC2, EHD4, FAH, GNB4, GYG2, HS6ST2, IKZF2, INSIG1, KBTBD3, MVB12A, N4BP2L1, NRTN, PKIB, PLOD2, PPP1R14A, PRKCQ-AS1, RNASE4, SAMD13, SCPEP1, SFXN4, SLC18B1 (PMID 27188386)
- CDH3, CTNNB1, SGK2, SIRT2, SOD1, SOD2, SRXN1, STK25, TXNRD1, TXNRD2 (PMID 29581082)
- CHRNA7, CNR1, NTRK1, OPRD1, TP53 (PMID 37210002)
- ABCG2, BACE1, CHKA, ELOVL6 (PMID 24118919)
- HES5, KCNJ6, SLC17A6, TUBB3 (PMID 23203475)
- EMX2, MAP2, PAX6 (PMID 22555245)
- GPX1, GSTM1 (PMID 12215206)
- KLF5, MYC (PMID 34328791)
- DLG4 (PMID 39187442)
- SYP (PMID 27729293)
- TBR1 (PMID 33831500)

Methylmercuric chloride results in increased expression of mRNA:
- ABCB6, ABHD5, ABTB2, ACBD3, ACBD5, ACOX1, ACOXL, ACSL1, ACSL5, ADAM9, ADAMTS1, ADGRG5, ADGRL4, ADM, ADRM1, AFF4, AGMAT, AHCYL2, AK4, AKAP12, AKNAD1, AKR1C1, AKR1C2, AKR1C3, AKT3, ALDH1A2, ALDH1L2, ALPK2, ANGPT1, ANGPT2, ANGPTL4, ANKHD1, ANKRD33B, ANKRD52, ANPEP, ANXA2, ANXA2P2, AP2B1, APAF1, APLN, APOC4, APOLD1, APOOL, ARC, AREG, ARF4, ARHGAP21, ARHGAP23, ARHGAP26, ARHGAP36, ARHGDIB, ARHGEF3, ARIH1, ARK2N, ARL5B, ARSJ, ASAP1-IT2, ASCL1, ASF1A, ASMTL-AS1, ATAD2, ATF4, ATF5, ATG10, ATP1B1, ATP6V0D2, ATP6V1C1, ATP8B1, ATXN2L, ATXN3, AURKB, B2M, B3GALNT2, BAD, BAHD1, BAMBI, BAZ1A, BCAR1, BCL11A, BCL2, BCL2L10, BCL2L11, BCL6, BDNF, BEND6, BHLHE40, BHLHE41, BLVRB, BMP4, BMP5, BMP7, BNC1, BNIP2, BOC, BRD2, BRF2, BST1, C11orf97, IL40, C19orf18, C19orf33, C1GALT1, C1S, TSLIG2, C2orf80, CAB39L, CABLES1, CABYR, CALB2, CALCA, CALCB, CALM1, CALML4, CALU, CAMTA1, CAPN2, CARD19, CARD6, CARS1, CARS2, CASP8, CAV2, CAVIN1, CBFA2T2, CBFB, CBX4, CCDC158, CCDC93, CCN1, CCNA1, CCND3, CCNL1, CCT6A3P, CD44, CDC14B, CDC34, CDH13, CDH18, CDH7, CDIPTOSP, CDK6, CDKL3, CDKN1C, CDR2L, CDV3, CDYL, CEBPD, CEBPG, CELF1, CENPF (PMID 28001369)
- CEP164, CEP43, CEP89, CEP95, CERS1, CERS6, CFAP96, CFDP1, CHAC1, CHCHD10, CHGB, CHMP1B, CHST11, CHST8, CILP, CLDN11, CLDN23, CLEC4A, CLIC4, CLK1, CLPB, CLSTN2, CNN1, CNTNAP2, COL11A1, COPA, COQ10B, COX6CP2, CPE, CPEB1, CREB5, CRISPLD2, CRYAB, CRYZ, CRYZL1, CSE1L, CSNK1A1, CSPG5, CSPP1, CT45A5, CTH, CTTN, CUL4A, CUZD1, CXCL13, CXCL5, CYTH3, DAND5, DAZL, DCBLD1, DDIT3, DDR2, DDX24, DDX43, DENR, DEPDC7, DERL1, DIAPH3, DIO3, DKC1, DLGAP1-AS1, DLGAP1-AS2, DLGAP4, DLX2, DNAH14, DNAJA4, DNAJB5, DNAJC2, DPP8, DPPA2, DRAM1, DSC3, DSEL, DUSP10, DUSP16, DUSP3, DUSP4, DUSP5, DUSP6, DUSP8, ECPAS, EDN1, EED, EEIG2, EGF, EGFR, EGLN1, EGR2, EGR4, EIF1, EIF2AK3, EIF2AK4, EIF3B, EIF4EBP1, EIF4G3, EIF5B, ELAVL3, ELF1, ELF3, ELL2, ELMOD2, ELOA, ELOVL5, ELOVL7, EMILIN2, EML4, EML5, ENSA, EOGT, EP400, EPDR1, EREG, ERICH1, ERVK3-2, ESRG, ESYT2, ETS2, ETV4, ETV5, EVA1B, F2RL2, F3, FABP3, FABP5, FAM117B, FAM161A, FAM168B, FAM185BP, FAM199X, FAM241B, FBLIM1, FBLL1, FBN2, FBXO22, FBXO32, FBXO45, FDFT1, FERMT1, FERMT2, FGF18, FGFR1, FHL2, FILIP1L, FKBP14, FLCN, FLNB, FLT1, FNBP1, FNBP4, FNDC3B (PMID 28001369)
- FNIP1, FOLR1, FOS, FOSB, FOSL1, FOSL2, FOXC1, FOXC2, FOXF2, FOXP1, FRAS1, FRG2EP, FRMD4A, FSTL1, FTH1P5, FUT1, G6PD, GABARAPL1, GADD45B, GALNT3, GARS1, GART, GATA2, GATA3, GBP1, GBP2, GBX2, GCH1, GEM, GFPT1, GGT1, GLIPR1, GLRX2, GLS, GMFB, GNA13, GNAS, GNG11, GOLGA6L2, GOLT1B, GON4L, GPAT3, GPATCH2L, GPR137B, GPR39, GPR50, GPRC5C, GPT2, GPX3, GRB10, GRK6, GRPR, GSK3B, GSR, GSTP1, GTSF1L, GULP1, GXYLT2, H2AC17, H2BC7, H3C10, H3C2, H3C4, H4C1, HAX1, HBA2, HBEGF, HBG2, HCFC1R1, HCG18, HERPUD1, HES1, HESX1, HEXIM1, HIPK3, HLA-B, HLA-C, HMGCS1, HNMT, HOXD1, HRK, HSP90B1, HSPA1A, HSPA1L, HSPA4L, HSPA9, HSPB8, HSPD1, IBA57, ICAM1, ID2, IDH1, IDH3A, IER2, IER5, IER5L, IFFO2, IFI16, IFIT3, IFRD1, IGF2BP1, IGFBP6, IGHMBP2, IKZF1, IL11, IL17RD, IL6R, INF2, ING1, INHBE, IRS2, ISCA1, ISL2, ITGB8, ITPKB, ITPR1, ITPRIP, JADE2, JAK1, JDP2, JMJD1C, JMJD6, JMY, JPT1, JUN, JUNB, KATNBL1, KBTBD2, KCMF1, KCNG1, KCNJ2, KCNK1, KCNN2, KDELR2, KDR, KHDC1L, KHDRBS1, KIAA1143, KIF1C, KLC1, KLF15, KLF3, KLF4, KLF5, KLF6, KLF7, KLF9, KLHL21, KLHL24, KLHL7 (PMID 28001369)
- KMT5A, KRT18, KRT4, KRT8, LATS2, LAYN, LBH, LCAT, LCK, LDLR, LEPR, LGALS3, LGALS8, LIMA1, LIMCH1, LINC00115, LINC00304, LINC00545, LINC00642, LINC00654, LINC00662, LINC01088, LINC01101, LINC01949, LINC02140, LINC-PINT, LMO4, LMO7, LONRF1, LPAR6, LRP10, LRP11, LRP2BP, LRPPRC, LRRC17, LRRC69, LRRC8A, LRRFIP1, LRRN4CL, LSMEM1, LUZP1, LY6K, LYAR, LYPD1, LZTS1, MACC1, MAFK, MALT1, MAMDC2, MAP1LC3B, MAP3K14, MAP3K8, MAP4, MARS1, MBD4, MBNL2, MBOAT1, MDM2, MEIOC, MEOX1, METRNL, METTL8, MGARP, MGST1, MICOS10P1, MIDEAS, MIR100HG, MIR181A2HG, MIR21, MIR22HG, MIR3682, MIR4435-2HG, MIR5188, MIR9-1HG, MLLT11, MMP14, MMP2, MOB3C, MPHOSPH8, MPZL1, MRGPRF, MT1E, MT1F, MT1G, MT1H, MT1HL1, MT1X, MT2A, MTAP, MTRFR, MXD1, MYH9, MYL12A, MYLIP, MYNN, MYO10, MYO1B, MYO9B, MYOF, MZT2B, N4BP2L2, NABP1, NANS, NAPG, NBL1, NCALD, NDFIP1, NDST1, NDUFAF4, NEDD4L, NEFH, NEFM, NEK6, NEK8, NELL1, NES, NETO1, NEU1, NEUROD1, NFAT5, NFKBIZ, NGFR, NGLY1, NIBAN1, NISCH, NKX3-1, NOCT, NOL3, NOLC1, NOP2, NOP56, NOPCHAP1, NPAS4, NPC1, NPPB, NQO2, NR1H4, NR3C1, NR4A1, NR4A2, NSFL1C, NTS, NUDT21, NUFIP2, NUP153, NUP62, NUPR1, NUTM2A-AS1, NXF1, OCIAD2 (PMID 28001369)
- OGFRL1, OLFM1, OPN3, ORAI1, ORM2, OSBPL3, OSER1, OSMR, OXCT2, OXTR, PABIR2, PABPC1L, PAFAH1B1, PAG1, PAK2, PALM2AKAP2, PARVA, PBX1, PCDH10, PCDH17, PCGF5, PCNX2, PCYT1B, PDE4B, PDE4D, PDGFA, PDGFB, PDGFRB, PDK4, PDLIM3, PDP1, PDPN, PDXK, PDZK1, PEDS1, PELI1, PENK, PFKP, PGAM5, PHTF2, PID1, PIGT, PIM3, PIPOX, PITPNC1, PKM, PLA2G12B, PLAC8L1, PLAU, PLEKHB1, PLIN5, PLK3, PLPP2, PLXDC1, POLR1B, POU5F1B, POU5F1P3, POU5F1P4, PPFIBP1, PPME1, PPP1R10, PPP1R15A, PPP1R16B, PPP1R36, PPP1R3C, PPP2R2C, PPP4R4, PPP5D1P, PPP6R2, PRDM1, PRDM14, PRDX1, PREX1, PRKAB2, PRKAG2, PRNP, PROX1, PRPSAP1, PRRG4, PRSS16, PSAT1, PSMD11, PSMD7, PSPH, PTBP3, PTCD1, PTEN, PTGS2, PTHLH, PTP4A1, PTPN13, PTPN14, PTPN3, PTPN9, PTPRE, PTPRG, PTRH2, PVT1, PWWP2B, PXDC1, PYCARD-AS1, QNG1, RAB20, RAB30, RAB32, RAB6A, RABGGTB, RALA, RARRES2, RASA3, RASD1, RASL11A, RASL12, RASSF1, RBM20, RBM47, RBM6, RBP1, RECQL, RECQL5, RELT, RFK, RFPL3S, RFTN1, RGCC, RGL3, RGS16, RGS2, RGS3, RHBDD1, RHEB, RHEBL1, RHOH, RHOJ, RIPK2, RIPOR2, RIT1, RMC1, RND3, RNF114, RNF150, RNF168, RNF24, RNF41, RNF6, RNMT, RP9, RPE65, RPL31P46, RPPH1 (PMID 28001369)
